A mathematical model


Rules and equations
- Ileak = gleak * (v - vleak)
- vleak = gleak * (v - vleak)
- mkvinf = 1 / (1 + exp((V - Vmkv) / nmkv))
- taumkv = taumkv0 + 10 * exp(min(log10(3), (-20 - v) / 6))
- IKv = gkv * mkv * (V - Vk)
- mBKinf = 1 / (1 + exp((V - VmBK) / nmBK))
- IBK = gBK * (-ICa + BBK) * mBK * (V - Vk)
- gBK = gBK * (-ICa + BBK) * mBK * (V - Vk)
- mHERGinf = 1 / (1 + exp((V - VmHERG) / nmHERG))
- hHERGinf = 1 / (1 + exp((V - VhHERG) / nhHERG))
- IHERG = gHERG * mHERG * hHERG * (V - Vk)
- hNainf = 1 / (1 + exp((V - VhNa) / nhNa))
- mNainf = 1 / (1 + exp((V - VmNa) / nmNa))
- INa = gNa * mNainf * hNa * (V - VNa)
- mCaLinf = 1 / (1 + exp((V - VmCaL) / nmCaL))
- hCaLinf = max(0, min(1, 1 + mCaLinf * (V - vCa) / 57))
- ICaL = gCaL * mCaLinf * hCaL * (V - vCa)
- tauhCaL = gCaL * mCaLinf * hCaL * (V - vCa)
- mCaPQinf = 1 / (1 + exp((V - VmCaPQ) / nmCaPQ))
- ICaPQ = gCaPQ * mCaPQinf * (V - vCa)
- mCaTinf = 1 / (1 + exp((V - VmCaT) / nmCaT))
- hCaTinf = 1 / (1 + exp((V - VhCaT) / nhCaT))
- ICaT = gCaT * mCaTinf * hCaT * (V - vCa)
- ICa = ICaL + ICaPQ + ICaT
- IKatp = gkatp * (V - VK)
- Igabar = ggabar * (V - VCl)
- ISK = gSK * Cam^nSK / (kSK^nSK + Cam^nSK) * (V - Vk)
- JCaL = (-alpha) * ICaL * Cm / Volm
- JCaPQ = (-alpha) * ICaPQ * Cm / Volm
- JCaT = (-alpha) * ICaT * Cm / Volm
- Jserca = Jsercamax * Cac^2 / (Kserca^2 + Cac^2)
- Jpmca = Jpmcamax * Cam / (Kpmca + Cam)
- Jncx = Jncx0 * Cam
- L = Jpmca + Jncx

Functions
- max(x, y) = {x if x > y; otherwise y}
- min(x, y) = {x if x < y; otherwise y}

Parameters
q = 0; sigma = 0; v = -63; mkv = 0.02; mBK = 0.002; hNa = 0.97; hCaL = 0.98; hCaT = 0.52; mHERG = 0.1; hHERG = 0.7; Cam = 0.3; Cac = 0.17
VNa = 70; VCa = 65; VK = -75; VCl = -40; gleak = 0.015; taumkv0 = 2; Vmkv = 0; nmkv = -10; gkv = 1; taumBK = 2; VmBK = 0; nmBK = -10
BBK = 20; VmHERG = -30; nmHERG = -10; taumHERG = 100; VhHERG = -42; nhHERG = 17.5; tauhHERG = 50; gHERG = 0; gNa = 0.4; VmNa = -18; nmNa = -5; VhNa = -42
nhNa = 6; tauhNa = 2; gCaL = 0.14; VmCaL = -25; nmCaL = -6; gCaPQ = 0.17; VmCaPQ = -10; nmCaPQ = -6; gCaT = 0.05; VmCaT = -40; nmCaT = -4; VhCaT = -64
nhCaT = 8; tauhCaT = 7; gkatp = 0.01; ggabar = 0; gSK = 0.1; kSK = 0.57; nSK = 5.2; Cm = 10; f = 0.01; B = 0.1; Volc = 1.15e-12; Volm = 1e-13
alpha = 5.18e-15; Jsercamax = 0.06; Kserca = 0.27; Jpmcamax = 0.021; Kpmca = 0.5; Jleak = 0.00094; Jncx0 = 0.01867

Initial assignments
- v = -63
- mkv = 0.02
- mBK = 0.002
- hNa = 0.97
- hCaL = 0.98
- hCaT = 0.52
- mHERG = 0.1
- hHERG = 0.7
- Cam = 0.3
- Cac = 0.17

This is PLoSCompBiol_Fig1 (SBML model, repository matthiaskoenig/sbmlutils).



XPP model
This model was converted from XPP ode format to SBML using sbmlutils-0.1.5a6.
# PLOS Computational Biology, Riz et al., 2013 # human beta-cell model including SK-channels and Ca2+ dynamics # Default parameters as in Fig. 1A
# Differential equations v'= -(ISK + IBK + IKv + IHERG + INa + ICaL + ICaPQ + ICaT + IKATP*(1+sigma*q) + Ileak + IGABAR)
# use for stochastic simulation in Fig 1E wiener q par sigma=0
mkv'=(mkvinf-mkv)/taumkv mBK'=(mBKinf-mBK)/taumBK hNa'=(hNainf-hNa)/tauhNa hCaL'=(hCaLinf-hCaL)/tauhCaL hCaT'=(hCaTinf-hCaT)/tauhCaT mHERG'=(mHERGinf-mHERG)/taumHERG hHERG'=(hHERGinf-hHERG)/tauhHERG
# Differential equations for Ca2+ dynamics Cam'=f*( (JCaL+JCaPQ+JCaT) - B*(Cam-Cac)/Volm*Volc - L/Volm*Volc ) Cac'=f*(B*(Cam-Cac)-Jserca+Jleak)
# Initial conditions v(0)=-63 mkv(0)=0.02 mBK(0)=0.002 hNa(0)=0.97 hCaL(0)=0.98 hCaT(0)=0.52 mHERG(0)=0.1 hHERG(0)=0.7 Cam(0)=0.30 Cac(0)=0.17
## Nernst voltages par VNa=70 par VCa=65 par VK=-75 par VCl=-40
## Leak current par gleak=0.015 par vleak=-30
Ileak=gleak*(v-vleak) aux Ileak=Ileak
## IKv par taumkv0=2, Vmkv=0, nmkv=-10, gkv=1
mkvinf=1/(1+exp((V-Vmkv)/nmkv)) taumkv=taumkv0+10*exp(min(log(3),(-20-v)/6)) IKv=gkv*mkv*(V-Vk)
## IBK par taumBK=2, VmBK=0, nmBK=-10, BBK=20, gBK=0.02
mBKinf=1/( 1+exp((V-VmBK)/nmBK)) IBK = gBK*(-ICa+BBK)*mBK*(V-Vk) aux ibk=IBK
## hERG channels par VmHERG=-30, nmHERG=-10, taumHERG=100 par VhHERG=-42, nhHERG=17.5, tauhHERG=50 par gHERG=0
mHERGinf=1/( 1+exp((V-VmHERG)/nmHERG) ) hHERGinf=1/( 1+exp((V-VhHERG)/nhHERG) ) IHERG = gHERG*mHERG*hHERG*(V-Vk)
## Na current par gNa=0.4, VmNa=-18, nmNa=-5, VhNa=-42, nhNa=6, tauhNa=2 hNainf=1/( 1+exp((V-VhNa)/nhNa) ) mNainf=1/( 1+exp((V-VmNa)/nmNa) ) INa=gNa*mNainf*hNa*(V-VNa)
## L-type Ca current par gCaL=0.14, VmCaL=-25, nmCaL=-6, tauhCaL=20
mCaLinf=1/( 1+exp((V-VmCaL)/nmCaL) ) hCaLinf=max(0,min(1,1+mCaLinf*(V-vCa)/57)) ICaL = gCaL*mCaLinf*hCaL*(V-vCa) aux Ical=IcaL
## PQ-type Ca current par gCaPQ=0.17, VmCaPQ=-10, nmCaPQ=-6
mCaPQinf=1/( 1+exp((V-VmCaPQ)/nmCaPQ) ) ICaPQ = gCaPQ*mCaPQinf*(V-vCa)
## T-type Ca current par gCaT=0.05, VmCaT=-40, nmCaT=-4, VhCaT=-64, nhCaT=8, tauhCaT=7
mCaTinf=1/( 1+exp((V-VmCaT)/nmCaT) ) hCaTinf=1/( 1+exp((V-VhCaT)/nhCaT) ) ICaT = gCaT*mCaTinf*hCaT*(V-vCa) ICa=ICaL+ICaPQ+ICaT
## Katp current IKatp=gkatp*(V-VK)
par gkatp=0.01
## Gabar current Igabar=ggabar*(V-VCl)
par ggabar=0
## ISK current par gSK=0.1, kSK=0.57, nSK=5.2
ISK = gSK*(Cam^nSK/( kSK^nSK+Cam^nSK) )*(V-Vk) #aux ISK=ISK
## Ca diffusion #definition of fluxes par Cm=10
JCaL=-alpha*ICaL*Cm/Volm JCaPQ=-alpha*ICaPQ*Cm/Volm JCaT=-alpha*ICaT*Cm/Volm Jserca=Jsercamax*Cac^2/(Kserca^2 + Cac^2) Jpmca=Jpmcamax*Cam/(Kpmca + Cam) Jncx=Jncx0*(Cam) L=Jpmca+Jncx
# Calcium dynamics parameters
par f=0.01 par B=0.1 par Volc=1.15e-12, Volm=1e-13
# conversion to fluxes par alpha=5.18e-15
# other fluxes par Jsercamax=0.06, Kserca=0.27, Jpmcamax=0.021, Kpmca=0.5, Jleak=0.94e-3, Jncx0=0.01867
@ meth=cvode, toler=1.0e-10, atoler=1.0e-10, dt=.01, total=3000, @ maxstor=2000000,bounds=10000000000000000000, xp=t, yp=v @ xlo=0, xhi=3000, ylo=-80, yhi=10
done
This file has been produced by sbmlutils.
Copyright © 2017 Matthias Koenig
Redistribution and use of any part of this model, with or without modification, are permitted provided that the following conditions are met:
Redistributions of this SBML file must retain the above copyright notice, this list of conditions and the following disclaimer.
Redistributions in a different form must reproduce the above copyright notice, this list of conditions and the following disclaimer in the documentation and/or other materials provided with the distribution.